CCDC15: innate immunity interactions
Curated in InnateDB. Organism: Homo sapiens.

APP interacts with CCDC15 (physical association). protein array, PMID 21832049